Pathway figure: DAMPs promote testicular inflammation by regulating spermatogenesis through the activation of the inflammasome pathway (IP), particularly the NLRP3 inflammasome (from Figdraw, www
Paper: From stress signals to fertility challenges: the role of damage-associated molecular patterns in male reproduction. Heran Cao, et al. Front Immunol. 2025;16(NA). PMC12521105, F2
Candidate Homo sapiens genes, from OCR of the figure and alias matching: GSDMD, MYD88, NLRP3

Caption: DAMPs promote testicular inflammation by regulating spermatogenesis through the activation of the inflammasome pathway (IP), particularly the NLRP3 inflammasome (from Figdraw, www.figdraw.com). DAMPs released by testicular cells activate the NLRP3 inflammasome via the TLR/MYD88/NF-κB signaling pathway, leading to the release of pro-inflammatory cytokines such as IL-1α, IL-1β, and TNF-α. Additionally, the NLRP3 inflammasome enhances the expression of Caspase-1 and IL-1β. Furthermore, DAMPs induce mitochondrial damage within cells, resulting in ROS accumulation and ATP efflux, thereby exacerbating testicular inflammation
